Sarsasapogenin (cpd02460) in ModelSEED biochemistry

formula C27H44O3, charge 0, mass 416.0; SMILES C[C@H]1CC[C@@]2(OC1)O[C@H]1C[C@H]3[C@@H]4CC[C@@H]5C[C@@H](O)CC[C@]5(C)[C@H]4CC[C@]3(C)[C@H]1[C@@H]2C; InChIKey GMBQZIIUCVWOCD-WWASVFFGSA-N

Synonyms: (25S)-5-beta-spirostan-3-beta-ol; (25S)-5beta-Spirostan-3beta-ol; (25S)-5beta-spirostan-3beta-ol; (3beta,5beta,25S)-spirostan-3-ol; Parigenin; sarsasopogenin

KEGG C03963; MetaCyc CPD-1946; ChEBI 15578

Consumed in:
- UDP-glucose + Sarsasapogenin <=> UDP + H+ + (25S)-5beta-Spirostan-3beta-ol 3-O-beta-D-glucoside (rxn03029, EC 2.4.1.193)
- UDP-glucose + Sarsasapogenin <=> UDP + H+ + Asparagoside A (rxn14076)
- Sarsasapogenin + UDP-GLUCOSE <=> UDP + H+ + (25S)-5beta-spirostan-3beta-ol 3-O-beta-D- glucoside (rxn17551, EC 2.4.1.193)
- UDP-glucose + Sarsasapogenin <=> UDP + H+ + (25S)-5beta-spirostan-3beta-ol 3-O-beta-D- glucoside (rxn35665, EC 2.4.1.193)